Reaction: malonyl-CoA (MNXM1106093) + Malonyl-acyl-carrierprotein- (MNXM731940) + a gamma linolenoyl [acp] (MNXM97714) = CO2 (MNXM13) + 3-oxo-dihomo gamma linolenoyl-[acp] (MNXM484497) + ACP (MNXM740696)
Not balanced or not checked.
Compounds:
- malonyl-CoA (MNXM1106093; chebi:57384), C24H33N7O19P3S, charge -5, SMILES CC(C)(COP(=O)([O-])OP(=O)([O-])OC[C@H]1O[C@@H](N2C=NC3=C2N=CN=C3N)[C@H](O)[C@@H]1OP(=O)([O-])[O-])[C@@H](O)C(=O)NCCC(=O)NCCSC(=O)CC(=O)[O-]
- Malonyl-acyl-carrierprotein- (MNXM731940; seedM:cpd11492)
- a gamma linolenoyl [acp] (MNXM97714; metacycM:gammalinolenoyl-acp), C32H53N3O9PS*2, charge -1, SMILES [*]N[C@@H](COP(=O)([O-])OCC(C)(C)[C@@H](O)C(=O)NCCC(=O)NCCSC(=O)CCCC/C=C\C/C=C\C/C=C\CCCCC)C([*])=O
- CO2 (MNXM13; chebi:16526), CO2, charge 0, SMILES O=C=O
- 3-oxo-dihomo gamma linolenoyl-[acp] (MNXM484497; seedM:cpd22078), C34H56N3O10PS*2, charge 0, SMILES [*][NH2+][C@@H](COP(=O)([O-])OCC(C)(C)[C@@H](O)C(=O)NCCC(=O)NCCSC(=O)CC(=O)CCCC/C=C\C/C=C\C/C=C\CCCCC)C([*])=O
- ACP (MNXM740696; seedM:cpd11493)

The same reaction in each source database:
- ModelSEED: Malonyl-CoA + Malonyl-acyl-carrierprotein- + a gamma linolenoyl [acp] = CO2 + ACP + 3-oxo-dihomo gamma linolenoyl-[acp]

Names: RXN-12777.c; RXN-12777.r

Source identifiers: ModelSEED rxn23172, ModelSEED rxn23173
MetaNetX MNXR176499
